Kinases associated with the CX3CL1/CX3CR1 axis
CX3CL1/fractalkine enhances prostate cancer spinal metastasis by activating the Src/FAK pathway. Peng Liu, et al. Int J Oncol. 2018 Oct;53(4):1544-1556. PMC6086625, Figure 5

Kinases associated with the CX3CL1/CX3CR1 axis. The association between kinases relevant to CX3CL1 in the Src/focal adhesion kinase signaling pathway were predicted using the Ingenuity Pathway Analysis database. Src, proto-oncogene tyrosine-protein kinase Src; PI3K, phosphatidylinositol 3-kinase; ITGB3, integrin β-3; EGFR, epidermal growth factor receptor; PTK2B, protein-tyrosine kinase 2-β.

Text mining of the figure suggests these Homo sapiens genes: PTK2B, SRC, EGFR, ITGB3
